EC 2.1.1.329: demethylphylloquinol methyltransferase (BRENDA)
Synonyms: 2-phytyl-1,4-naphthoquinol methyltransferase, 2-phytyl-1,4-naphthoquinone methyltransferase, demethylnaphthoquinone methyltransferase, menG, PNQ methyltransferase
MetaCyc pathways: phylloquinol biosynthesis

Fatihi, A.; Latimer, S.; Schmollinger, S.; Block, A.; Dussault, P.H.; Vermaas, W.F.; Merchant, S.S.; Basset, G.J. A dedicated type II NADPH dehydrogenase performs the penultimate step in the biosynthesis of vitamin K1 in Synechocystis and Arabidopsis (2015), Plant Cell, 27, 1730-1741.
Organisms: Arabidopsis thaliana
Protein: MENG (Q3ED65)
Natural substrates and products: S-adenosyl-L-methionine + demethylphylloquinone -> S-adenosyl-L-homocysteine + phylloquinone
Substrates and products: S-adenosyl-L-methionine + menadione -> ?
KM: 0.02 mM for menadione (at pH 7.5 and 30°C)
kcat: 0.44 s-1 for menadione (at pH 7.5 and 30°C)
kcat/KM: 22 mM-1 s-1 for menadione (at pH 7.5 and 30°C)
Names used: demethylnaphthoquinone methyltransferase; menG

Sakuragi, Y.; Zybailov, B.; Shen, G.; Jones, A.D.; Chitnis, P.R.; van der Est, A.; Bittl, R.; Zech, S.; Stehlik, D.; Golbeck, J.H.; Bryant, D.A. Insertional inactivation of the menG gene, encoding 2-phytyl-1,4-naphthoquinone methyltransferase of Synechocystis sp. PCC 6803, results in the incorporation of 2-phytyl-1,4-naphthoquinone into the A(1) site and alteration of the equilibrium constant between A(1) and F(x) in photosystem I (2002), Biochemistry, 41, 394-405.
Organisms: Synechocystis sp.
Protein: menG (P72818)
Natural substrates and products: S-adenosyl-L-methionine + demethylphylloquinol -> S-adenosyl-L-homocysteine + phylloquinol
Function: malfunction (enzyme inactivation prevents the methylation step in the synthesis of phylloquinone and leads to the accumulation of 2-phytyl-1,4-naphthoquinone in Photosystem I)
Names used: 2-phytyl-1,4-naphthoquinone methyltransferase; menG

Lohmann, A.; Schoettler, M.A.; Brehelin, C.; Kessler, F.; Bock, R.; Cahoon, E.B.; Doermann, P. Deficiency in phylloquinone (vitamin K1) methylation affects prenyl quinone distribution, photosystem I abundance, and anthocyanin accumulation in the Arabidopsis AtmenG mutant (2006), J. Biol. Chem., 281, 40461-40472.
Organisms: Arabidopsis thaliana
Protein: MENG (Q3ED65)
Natural substrates and products: S-adenosyl-L-methionine + demethylphylloquinol -> S-adenosyl-L-homocysteine + phylloquinol
Function: malfunction (deficiency in phylloquinone (vitamin K1) methylation affects prenyl quinone distribution, Photosystem I abundance, and anthocyanin accumulation in the Arabidopsis AtmenG mutant)
Localisation: chloroplast
Cloning: expressed in a Synechocystis sp. PCC6803 menG knockout mutant
Names used: menG; PNQ methyltransferase